L-tryptophan biosynthesis in Solidesulfovibrio magneticus (strain ATCC 700980 / DSM 13731 / RS-1) (Desulfovibrio magneticus)

Class: Amino-acid biosynthesis

Sub-pathway: L-tryptophan from chorismate
Step 5 of 5: Tryptophan synthase alpha chain, gene trpA (DMR_05250), UniProt C4XI54, EC 4.2.1.20
  (1S,2R)-1-C-(indol-3-yl)glycerol 3-phosphate + L-serine = D-glyceraldehyde 3-phosphate + L-tryptophan + H2O [RHEA:10532]
  Evidence for the pathway: by sequence model
